EC 2.3.1.225: protein S-acyltransferase (BRENDA) (part 3 of 3)
Reaction: palmitoyl-CoA + [protein]-L-cysteine = [protein]-S-palmitoyl-L-cysteine + CoA

Subunits:
- identification of conserved sequence motifs within Arabidopsis PATs, e.g. the central DHHC-CRD domain, overview. The DHHC motif within the central region is always located to the vicinity of the C-terminal transmembrane domains. Protein topology of Arabidopsis PATs, overview; Arabidopsis thaliana [Batistic 2012]
- x * 34700, calculated; Arabidopsis thaliana [Li 2016]
- x * 42000, Erf2; Saccharomyces cerevisiae [Mitchell 2006]
- yeast S-palmitoyltransferases contain DHHC-cysteine rich domains; Saccharomyces cerevisiae [Linder 2003]

Molecular weight:
- 34700 Da (x * 34700, calculated); Arabidopsis thaliana [Li 2016]
- 42000 Da (x * 42000, Erf2); Saccharomyces cerevisiae [Mitchell 2006]

pH optimum:
- 6.4-8 (assay at); Bos taurus, Chlorocebus aethiops [Dunphy 2000]
- 7.4 (assay at); Bos taurus, Saccharomyces cerevisiae, Homo sapiens, Mus musculus [Veit 1998, Veit 2003, Jennings 2012]
- 8 (assay at); Rattus norvegicus, Bos taurus [Dunphy 1996, Dunphy 2001]
- 8.3 (thiolase assay at); Bos taurus, Chlorocebus aethiops [Dunphy 2000]

Temperature optimum:
- 22 °C (thiolase assay at room temperature); Bos taurus, Chlorocebus aethiops [Dunphy 2000]
- 25 °C (assay at); Homo sapiens, Mus musculus [Jennings 2012]
- 30 °C (assay at); Rattus norvegicus, Bos taurus [Dunphy 1996, Dunphy 2001]
- 30-37 °C (assay at); Bos taurus, Chlorocebus aethiops [Dunphy 2000]

Thermal stability:
- 20 °C (purified enzyme, 30 min, stable up to); Bos taurus [Veit 1998]
- 35 °C (about, purufued enzyme, 30 min, 50% activity remaining); Bos taurus [Veit 1998]
- 60 °C (purified enzyme, 30 min, inactivation); Bos taurus [Veit 1998]

Cloning:
- 24 PAT genes from Arabidopsis thaliana, DNA and amino acid sequence determination and analysis, sequence comparison and phylogenetic tree, expression of GFP-tagged PATs in yeast mutant cells; Arabidopsis thaliana [Batistic 2012]
- COS-7 cells are cotransfected with the cDNAs for eNOS and HA-tagged DHHC-21; Homo sapiens [Fernandez-Hernando 2006]
- DHHC16, cloning of cDNA from Jurkat cells, insertion into pmCFP via pENTR/D-TOPO, and expression in T cells deficient in Lck, the T lymphocyte-specific Src family kinase, transient expression of cyan fluorescent protein CFP-tagged DHHC16 in HEK293Acells; Homo sapiens [Zeidman 2011]
- DHHC2, cloning of cDNA from Jurkat cells, insertion into pmCFP via pENTR/D-TOPO, and expression in T cells deficient in Lck, the T lymphocyte-specific Src family kinase, transient expression of cyan fluorescent protein CFP-tagged DHHC2 in HEK293Acells; Homo sapiens [Zeidman 2011]
- DHHC4, cloning of cDNA from Jurkat cells, insertion into pmCFP via pENTR/D-TOPO, and expression in T cells deficient in Lck, the T lymphocyte-specific Src family kinase, transient expression of cyan fluorescent protein CFP-tagged DHHC4 in HEK293A cells, quantitative expression analysis; Homo sapiens [Zeidman 2011]
- expression of FLAG- and His6-tagged DHHC2 in Spodoptera frugiperda Sf9 cells using the baculovirus transfection system; Homo sapiens [Jennings 2012]
- expression of FLAG- and His6-tagged wild-type and C157S mutant DHHC3 in Spodopterafrugiperda Sf9 cells using the baculovirus transfection system; Mus musculus [Jennings 2012]
- expression of human DHHC9 in Saccharomyces cerevisiae fails to complement an erf2DELTA strain; Homo sapiens [Mitchell 2006]
- gene TIP, location on chromosome 2, DNA and amino acid sequence determination and analysis, expression of TIP1 complements Saccharomyces cerevisiae cells deficient in the AKR1p S-acyl transferase; Arabidopsis thaliana [Hemsley 2005]

Purification:
- Akr1p is purified from yeast to apparent homogeneity; Saccharomyces cerevisiae [Linder 2003]
- native enzyme 120fold by anion exchange and hydroxylapatite chromatography; Bos taurus, Chlorocebus aethiops [Dunphy 2000]
- native enzyme from brain membranes partially by gel filtration and anion exchange chromatography; Bos taurus [Dunphy 1996]
- partially, from placental membranes by anion exchange chromatography; Bos taurus [Veit 1998]
- recombinant FLAG- and His6-tagged DHHC2 from Sf9 cells by nickel and FLAG affinity chromatography to near homogeneity; Homo sapiens [Jennings 2012]
- recombinant FLAG- and His6-tagged wild-type and C157S mutant DHHC3 from Sf9 cells by nickel and FLAG affinity chromatography to near homogeneity; Mus musculus [Jennings 2012]

Application:
- medicine (DHHC3 is upregulated in malignant and metastatic human breast cancer. Elevated expression of DHHC3 correlates with diminished patient survival in breast cancer and six other human cancer types. DHHC3 ablation in human MDA-MB-231 mammary tumor cell xenografts reduces the sizes of both the primary tumor and metastatic lung colonies. Increased oxidative stress and senescence is observed in DHHC3-ablated cells. DHHC3-ablated tumors also show enhanced recruitment of innate immune cells associated with clearance of senescent tumors. Concomitant ablation of the upregulated oxidative stress protein TXNIP substantially negates the effects of DHHC3 depletion on oxidative stress and senescence); Homo sapiens [Sharma 2017]

Names used:
- Akr1; Saccharomyces cerevisiae [Mitchell 2006, Li 2017]
- Akr1p; Saccharomyces cerevisiae [Linder 2003]
- APT1; Rattus norvegicus, Saccharomyces cerevisiae [Linder 2003]
- Asp-His-His-Cys motif palmitoyl transferase; Homo sapiens [Fernandez-Hernando 2006]
- At3g51390; Arabidopsis thaliana [Qi 2013]
- DHHC palmitoyl transferase; Homo sapiens [Fernandez-Hernando 2006]
- DHHC protein; Homo sapiens, Mus musculus [Jennings 2012]
- DHHC protein acyltransferase; Homo sapiens, Mus musculus [Jennings 2012]
- DHHC-2; Homo sapiens [Fernandez-Hernando 2006]
- DHHC-21; Homo sapiens [Fernandez-Hernando 2006]
- DHHC-21 palmitoyl transferase; Homo sapiens [Fernandez-Hernando 2006]
- DHHC-3; Homo sapiens [Fernandez-Hernando 2006]
- DHHC-3 palmitoyl transferase; Homo sapiens [Fernandez-Hernando 2006]
- DHHC-7; Homo sapiens [Fernandez-Hernando 2006]
- DHHC-8; Homo sapiens [Fernandez-Hernando 2006]
- DHHC-CRD S-acyltransferase; Arabidopsis thaliana [Batistic 2012]
- DHHC16; Homo sapiens [Zeidman 2011]
- DHHC17; Homo sapiens [Mitchell 2006]
- DHHC2; Homo sapiens [Jennings 2012, Zeidman 2011]
- DHHC3; Mus musculus, Homo sapiens [Jennings 2012, Gottlieb 2015, Sharma 2017]
- DHHC4; Homo sapiens [Zeidman 2011]
- DHHC5; Mus musculus, Rattus norvegicus [Li 2010, Howie 2014]
- Erf2; Saccharomyces cerevisiae [Mitchell 2006]
- Erf2 (name); Saccharomyces cerevisiae [Li 2017]
- Erf2p; Saccharomyces cerevisiae [Linder 2003]
- G-protein palmitoyltransferase; Bos taurus [Dunphy 2001]
- HIP14; Homo sapiens [Mitchell 2006]
- palmitoyl acyltransferase; Saccharomyces cerevisiae [Veit 2003]
- Pat; Drosophila melanogaster, Homo sapiens, Rattus norvegicus, Saccharomyces cerevisiae, Bos taurus, Chlorocebus aethiops, Mus musculus, Arabidopsis thaliana [Linder 2003, Veit 1998, Dunphy 2000, Veit 2003, Dunphy 1996, Dunphy 2001, Jennings 2012, Fernandez-Hernando 2006, Mitchell 2006, Zeidman 2011, Hemsley 2005, Batistic 2012]
- PAT10; Arabidopsis thaliana [Zhou 2013, Zhang 2015, Qi 2013]
- PAT14; Arabidopsis thaliana [Zhao 2016]
- PAT15; Arabidopsis thaliana [Li 2019a]
- PAT21; Arabidopsis thaliana [Li 2019b]
- PAT24; Arabidopsis thaliana [Zhang 2015]
- PAT4; Arabidopsis thaliana [Wan 2017]
- Pfa3; Saccharomyces cerevisiae [Mitchell 2006]
- Pfa3 (name); Saccharomyces cerevisiae [Li 2017]
- Pfa4; Saccharomyces cerevisiae [Gonzalez Montoro 2015]
- Pfa4 (name); Saccharomyces cerevisiae [Li 2017]
- PFA5 (name); Saccharomyces cerevisiae [Li 2017]
- protein acyl transferase; Drosophila melanogaster, Homo sapiens, Rattus norvegicus, Saccharomyces cerevisiae [Linder 2003]
- protein acyltransferase; Drosophila melanogaster, Homo sapiens, Saccharomyces cerevisiae [Mitchell 2006]
- protein S-acyl transferase 4; Arabidopsis thaliana [Wan 2017]
- Ras PAT; Homo sapiens [Mitchell 2006]
- S-protein acyltransferase; Bos taurus [Veit 1998]
- SEC18p; Saccharomyces cerevisiae [Veit 2003]
- Swf1; Saccharomyces cerevisiae [Mitchell 2006, Gonzalez Montoro 2015]
- Swf1 (name); Saccharomyces cerevisiae [Li 2017]
- ZDHHC3; Homo sapiens [Sharma 2017]
- ZDHHC5; Homo sapiens [Ko 2019]

Temperature Optimum [Ā°C]:
- 30 (assay at); Saccharomyces cerevisiae [Veit 2003]

References:
[Li 2010] Li, Y.; Hu, J.; Hoefer, K.; Wong, A.M.; Cooper, J.D.; Birnbaum, S.G.; Hammer, R.E.; Hofmann, S.L. DHHC5 interacts with PDZ domain 3 of post-synaptic density-95 (PSD-95) protein and plays a role in learning and memory (2010), J. Biol. Chem., 285, 13022-13031.
[Linder 2003] Linder, M. E.; Deschenes, R. J. New insights into the mechanisms of protein palmitoylation (2003), Biochemistry, 42, 4311-4320.
[Veit 1998] Veit, M.; Sachs, K.; Heckelmann, M.; Maretzki, D.; Hofmann, K. P.; Schmidt, M. F. G. Palmitoylation of rhodopsin with S-protein acyltransferase: enzyme catalyzed reaction versus autocatalytic acylation (1998), Biochim. Biophys. Acta, 1394, 90-98.
[Dunphy 2000] Dunphy, J.T.; Schroeder, H.; Leventis, R.; Greentree, W.K; Knudsen, J.K.; Silvius, J.R.; Linder, M.E. Differential effects of acyl-CoA binding protein on enzymatic and non-enzymatic thioacylation of protein and peptide substrates (2000), Biochim. Biophys. Acta, 1485, 185-198.
[Veit 2003] Veit, M.; Dietrich, L.E.P.; Ungermann, C. Biochemical characterization of the vacuolar palmitoyl acyltransferase (2003), FEBS Lett., 540, 101-105.
[Dunphy 1996] Dunphy, J. T.; Greentree, W. K.; Manahan, C. L.; Linder, M. E. G-protein palmitoyltransferase activity is enriched in plasma membranes (1996), J. Biol. Chem., 271, 7154-7159.
[Dunphy 2001] Dunphy, J. T.; Greentree, W. K.; Linder, M. E. Enrichment of G-protein palmitoyltransferase activity in low density membranes (2001), J. Biol. Chem., 276, 43300-43304.
[Jennings 2012] Jennings, B. C.; Linder, M. E. DHHC protein S-acyltransferases use similar ping-pong kinetic mechanisms but display different acyl-CoA specificities (2012), J. Biol. Chem., 287, 7236-7245.
[Fernandez-Hernando 2006] Fernandez-Hernando, C.; Fukata, M.; Bernatchez, P. N.; Fukata, Y.; Lin, M. I.; Bredt, D. S.; Sessa, W. C. Identification of Golgi-localized acyl transferases that palmitoylate and regulate endothelial nitric oxide synthase (2006), J. Cell. Biol., 174, 369-377.
[Mitchell 2006] Mitchell, D. A.; Vasudevan, A.; Linder, M. E.; Deschenes, R. J. Protein palmitoylation by a family of DHHC protein S-acyltransferases (2006), J. Lipid Res., 47, 1118-1127.
[Zeidman 2011] Zeidman, R.; Buckland, G.; Cebecauer, M.; Eissmann, P.; Davis, D.M.; Magee, A.I. DHHC2 is a protein S-acyltransferase for Lck (2011), Mol. Membr. Biol., 28, 473-486.
[Hemsley 2005] Hemsley, P. A.; Kemp, A. C.; Grierson, C. S. The TIP GROWTH DEFECTIVE1 S-acyl transferase regulates plant cell growth in Arabidopsis (2005), Plant Cell, 17, 2554-2563.
[Batistic 2012] Batistic, O. Genomics and localization of the Arabidopsis DHHC-CRD S-acyltransferase protein family (2012), Plant Physiol., 160, 1597-1612.
[Zhou 2013] Zhou, L.Z.; Li, S.; Feng, Q.N.; Zhang, Y.L.; Zhao, X.; Zeng, Y.L.; Wang, H.; Jiang, L.; Zhang, Y. Protein S-acyl transferase10 is critical for development and salt tolerance in Arabidopsis (2013), Plant Cell, 25, 1093-1107.
[Zhang 2015] Zhang, Y.L.; Li, E.; Feng, Q.N.; Zhao, X.Y.; Ge, F.R.; Zhang, Y.; Li, S. Protein palmitoylation is critical for the polar growth of root hairs in Arabidopsis (2015), BMC Plant Biol., 15, 50.
[Gonzalez Montoro 2015] Gonzalez Montoro, A.; Chumpen Ramirez, S.; Valdez Taubas, J. The canonical DHHC motif is not absolutely required for the activity of the yeast S-acyltransferases Swf1 and Pfa4 (2015), J. Biol. Chem., 290, 22448-22459.
[Gottlieb 2015] Gottlieb, C.D.; Zhang, S.; Linder, M.E. The cysteine-rich domain of the DHHC3 palmitoyltransferase is palmitoylated and contains tightly bound zinc (2015), J. Biol. Chem., 290, 29259-29269.
[Qi 2013] Qi, B.; Doughty, J.; Hooley, R. A Golgi and tonoplast localized S-acyl transferase is involved in cell expansion, cell division, vascular patterning and fertility in Arabidopsis (2013), New Phytol., 200, 444-456.
[Li 2016] Li, Y.; Scott, R.; Doughty, J.; Grant, M.; Qi, B. Protein S-acyltransferase 14: a specific role for palmitoylation in leaf senescence in Arabidopsis (2016), Plant Physiol., 170, 415-428.
[Howie 2014] Howie, J.; Reilly, L.; Fraser, N.J.; Vlachaki Walker, J.M.; Wypijewski, K.J.; Ashford, M.L.; Calaghan, S.C.; McClafferty, H.; Tian, L.; Shipston, M.J.; Boguslavskyi, A.; Shattock, M.J.; Fuller, W. Substrate recognition by the cell surface palmitoyl transferase DHHC5 (2014), Proc. Natl. Acad. Sci. USA, 111, 17534-17539.
[Zhao 2016] Zhao, X.Y.; Wang, J.G.; Song, S.J.; Wang, Q.; Kang, H.; Zhang, Y.; Li, S. Precocious leaf senescence by functional loss of PROTEIN S-ACYL TRANSFERASE14 involves the NPR1-dependent salicylic acid signaling (2016), Sci. Rep., 6, 20309.
[Sharma 2017] Sharma, C.; Wang, H.X.; Li, Q.; Knoblich, K.; Reisenbichler, E.S.; Richardson, A.L.; Hemler, M.E. Protein acyltransferase DHHC3 regulates breast tumor growth, oxidative stress, and senescence (2017), Cancer Res., 77, 6880-6890 .
[Ko 2019] Ko, P.J.; Woodrow, C.; Dubreuil, M.M.; Martin, B.R.; Skouta, R.; Bassik, M.C.; Dixon, S.J. A ZDHHC5-GOLGA7 protein acyltransferase complex promotes nonapoptotic cell death (2019), Cell Chem. Biol., 26, 1716-1724 .
[Li 2017] Li, Y.; Qi, B. Progress toward understanding protein S-acylation Prospective in plants (2017), Front. Plant Sci., 8, 346 .
[Li 2019a] Li, Y.; Xu, J.; Li, G.; Wan, S.; Batistic, O.; Sun, M.; Zhang, Y.; Scott, R.; Qi, B. Protein S-acyl transferase 15 is involved in seed triacylglycerol catabolism during early seedling growth in Arabidopsis (2019), J. Exp. Bot., 70, 5205-5216 .
[Li 2019b] Li, Y.; Li, H.J.; Morgan, C.; Bomblies, K.; Yang, W.; Qi, B. Both male and female gametogenesis require a fully functional protein S-acyl transferase 21 in Arabidopsis thaliana (2019), Plant J., 100, 754-767 .
[Wan 2017] Wan, Z.Y.; Zhang, Y.; Li, S. Protein S-acyl transferase 4 controls nucleus position during root hair tip growth (2017), Plant Signal. Behav., 12, e1311438 .